vasculature development enabled by frzb Drer
Organism: Danio rerio
Type: Gene Ontology causal activity model

Activities:
1. activity of frzb [mutant phenotype: PMID 33245093]
   is causally upstream of or within vasculature development [mutant phenotype: PMID 33245093]

Gene products: frzb